pyruvate fermentation to propanoate I (MetaCyc pathway; reactions matched in BKMS-react)

1. (R)-methylmalonyl-CoA = (S)-methylmalonyl-CoA
   enzyme: methylmalonyl-CoA epimerase (EC 5.1.99.1) [Homo sapiens MCEE; Mus musculus Mcee]
   note: natural substrates
   ids: KEGG R02765; MetaCyc METHYLMALONYL-COA-EPIM-RXN; SABIO-RK 2642; BRENDA BR204,BS970
2. (R)-methylmalonyl-CoA = succinyl-CoA
   enzyme: methylmalonyl-CoA mutase (EC 5.4.99.2) [Homo sapiens MMUT; Mus musculus Mmut; Escherichia coli K-12 scpA]; ethylmalonyl-CoA mutase (EC 5.4.99.63); 2-hydroxyisobutanoyl-CoA mutase (EC 5.4.99.64)
   note: natural substrates
   ids: KEGG R00833; MetaCyc METHYLMALONYL-COA-MUT-RXN; SABIO-RK 10453,1174; BRENDA BR249,BS380077,BS390473
3. (S)-malate + NAD+ = oxaloacetate + NADH + H+
   enzyme: L-lactate dehydrogenase (EC 1.1.1.27) [Homo sapiens LDHAL6A, LDHAL6B, LDHA, LDHB, LDHC; Mus musculus Ldha, Ldhb, Ldhc; Bacillus subtilis subsp. subtilis str. 168 ldh]; D-lactate dehydrogenase (EC 1.1.1.28) [Escherichia coli K-12 ldhA]; malate dehydrogenase [NAD(P)+] (EC 1.1.1.299); L-2-hydroxycarboxylate dehydrogenase (NAD+) (EC 1.1.1.337); malate dehydrogenase (EC 1.1.1.37) [Homo sapiens MDH1, MDH2, PHGDH; Mus musculus Mdh1, Mdh2; Saccharomyces cerevisiae S288C MDH2, MDH1, MDH3; Escherichia coli K-12 mdh; Arabidopsis thaliana MDH1, MDH2, MDH3, At1g53240, At3g15020, At3g47520, PMDH1, PMDH2; Bacillus subtilis subsp. subtilis str. 168 mdh]; L-2-hydroxycarboxylate dehydrogenase [NAD(P)+] (EC 1.1.1.375); malate dehydrogenase (oxaloacetate-decarboxylating) (EC 1.1.1.38) [Homo sapiens ME2; Mus musculus Me2; Saccharomyces cerevisiae S288C MAE1; Escherichia coli K-12 maeA; Bacillus subtilis subsp. subtilis str. 168 mleA, maeA, malS]; hydroxypyruvate reductase (EC 1.1.1.81) [Homo sapiens GRHPR; Mus musculus Grhpr; Saccharomyces cerevisiae S288C GOR1; Escherichia coli K-12 ghrA, ghrB; Arabidopsis thaliana HPR2, HPR3]; malate dehydrogenase (NADP+) (EC 1.1.1.82) [Arabidopsis thaliana At5g58330]; 3-isopropylmalate dehydrogenase (EC 1.1.1.85) [Saccharomyces cerevisiae S288C LEU2; Escherichia coli K-12 leuB; Arabidopsis thaliana IMDH1, IMDH2, IMDH3; Bacillus subtilis subsp. subtilis str. 168 leuB]; phosphoglycerate dehydrogenase (EC 1.1.1.95) [Homo sapiens PHGDH; Mus musculus Phgdh; Saccharomyces cerevisiae S288C SER33, SER3; Escherichia coli K-12 serA; Arabidopsis thaliana PGDH1, PGDH2, PGDH3; Bacillus subtilis subsp. subtilis str. 168 serA]; diiodophenylpyruvate reductase (EC 1.1.1.96)
   note: natural substrates
   ids: KEGG R00342; MetaCyc MALATE-DEH-RXN,RXN-10813_WOP; SABIO-RK 113; BRENDA BR29300,BS188027
4. (S)-malate = fumarate + H2O
   enzyme: fumarate hydratase (EC 4.2.1.2) [Homo sapiens FH; Mus musculus Fh; Saccharomyces cerevisiae S288C FUM1; Escherichia coli K-12 fumA, fumB, fumC, fumD, fumE; Arabidopsis thaliana FUM1, FUM2; Bacillus subtilis subsp. subtilis str. 168 fumC]; (S)-2-methylmalate dehydratase (EC 4.2.1.34)
   note: natural substrates
   ids: KEGG R01082; MetaCyc FUMHYDR-RXN; SABIO-RK 256; BRENDA BR3389
5. (S)-methylmalonyl-CoA + pyruvate = propanoyl-CoA + oxaloacetate
   enzyme: methylmalonyl-CoA carboxytransferase (EC 2.1.3.1)
   note: natural substrates
   ids: KEGG R00930; MetaCyc 2.1.3.1-RXN; BRENDA BR43948
6. propanoyl-CoA + succinate = propanoate + succinyl-CoA
   enzyme: propionate CoA-transferase (EC 2.8.3.1); succinyl-CoA:acetate CoA-transferase (EC 2.8.3.18); propanoyl-CoA:succinate CoA transferase (EC 2.8.3.27) [Escherichia coli K-12 scpC]
   note: natural substrates
   ids: MetaCyc RXN0-268; SABIO-RK 14385; BRENDA BR53428
7. succinate + menaquinone + 2 H+[side 1] = fumarate + menaquinol + 2 H+[side 2]
   enzyme: succinate dehydrogenase (electrogenic, proton-motive force generating) (EC 7.1.1.12); succinate dehydrogenase (EC 1.3.5.1) [Homo sapiens SDHA, SDHB; Mus musculus Sdha, Sdhb; Saccharomyces cerevisiae S288C SDH1, SDH2, YJL045W; Escherichia coli K-12 frdA, frdB, sdhA, sdhB; Arabidopsis thaliana SDH1-1, SDH1-2, SDH2-1, SDH2-2, SDH2-3; Bacillus subtilis subsp. subtilis str. 168 sdhA, sdhB]
   note: Menaquinone is a poor electron acceptor from succinate and this reaction is energetically unfavourable. Succinate:menaquinone oxidoreductase activity is specifically inhibited by agents which dissipate the membrane potential implicating the proton gradient as a driving force. In this model the protons for menaquinone reduction are taken up from the periplasm, the protons liberated upon succinate oxidation are released to the cytoplasm and both reactions are linked by the transfer of electrons through the enzyme |CITS: [9799121]| (see also |CITS: [17154542]|); natural substrates
   ids: MetaCyc R601-RXN,RXN-21394; SABIO-RK 7838; BRENDA BR53482
Gene names in square brackets are Swiss-Prot proteins with that EC number.